MNXR204714: reaction in the MetaNetX namespace

Reaction: acyl carrier protein + octadecanoate = Octadecanoyl-ACP (n-C18:0ACP) + H2O
Not balanced or not checked.
Compounds:
- acyl carrier protein (MNXM1563620; vmhM:ACP), H4S*, charge 0, SMILES [H]S[*]([H])([H])[H]
- octadecanoate (MNXM236; chebi:25629), C18H35O2, charge -1, SMILES CCCCCCCCCCCCCCCCCC(=O)[O-]
- Octadecanoyl-ACP (n-C18:0ACP) (MNXM1564046; vmhM:ocdcaACP), C29H55N2O8PS*, charge -1, SMILES [*]OP(=O)([O-])OCC(C)(C)C(O)C(=O)NCCC(=O)NCCSC(=O)CCCCCCCCCCCCCCCCC
- H2O (WATER; mnx:WATER), H2O, charge 0, SMILES [H]O[H]

The same reaction in each source database:
- VMH FA180ACPH: Water + Octadecanoyl-ACP (n-C18:0ACP) => h + acyl carrier protein + octadecanoate (n-C18:0)
- VMH FA180ACPHrev: h + acyl carrier protein + octadecanoate (n-C18:0) => Water + Octadecanoyl-ACP (n-C18:0ACP)
